# Polycomb repressive deubiquitinase complex
Organism: Drosophila melanogaster
Complex Portal accession: CPX-2577
Also called: Calypso-ASX compllex; PR-DUB complex
Assembly: Heterotetramer

Removes ubiquitin from lysine-119 of Histone 2A (P84051) resulting in the deprepression of developmental genes. Hydrolyses ester, thioester, amide, peptide and isopeptide bonds formed by the C-terminal Gly of ubiquitin in a thiol-dependent manner.

Properties: In each of the two copies of the Calypso-ASX compllex ,the globular Calypso catalytic ubiquitin C-terminal hydrolase domain is linked to the C-terminal UCH37-like domain region by a coiled-coil hairpin. The deubiquitinase adaptor domain of ASX packs at the hinge between the coiled-coil and UCH37-like domain helix of Calypso, pointing the UCH37-like domain away from the active site.

Gene Ontology: PR-DUB complex (GO:0035517); cysteine-type deubiquitinase activity (GO:0004843); chromatin (GO:0000785); positive regulation of transcription by RNA polymerase II (GO:0045944); chromatin binding (GO:0003682)

Components:
- caly (Ubiquitin carboxyl-terminal hydrolase calypso, UniProt Q7K5N4), 2 copies
- Asx (Polycomb group protein Asx, UniProt Q9V727), 2 copies

EC: 3.4.19.12
PDB structures: 6HGC, 6CGA
Evidence: biological system reconstruction evidence based on inference from background scientific knowledge used in manual assertion (ECO:0005547)
References: PMID 30258054, PMID 20436459, PMID 28778878